Organism: Pseudomonas aeruginosa PAO1
Location: Cytoplasmic Membrane
General function: protein secretion by the type II secretion system, protein transport
Specific function: protein transporter activity

Protein: general secretion pathway protein L (xcpY, PA3096)